Organism: Prochlorococcus marinus (strain MIT 9301)

Member: 1,4-dihydroxy-2-naphthoyl-CoA hydrolase, gene P9301_01931, UniProt A3PAP1, EC 3.1.2.28
  1,4-dihydroxy-2-naphthoyl-CoA + H2O = 1,4-dihydroxy-2-naphthoate + CoA + H(+) [RHEA:26309]
  Evidence for the pathway: by sequence model
Member: 2-succinyl-5-enolpyruvyl-6-hydroxy-3-cyclohexene-1-carboxylate synthase, gene menD (P9301_06331), UniProt A3PBY1, EC 2.2.1.9
  isochorismate + 2-oxoglutarate + H(+) = 5-enolpyruvoyl-6-hydroxy-2-succinyl-cyclohex-3-ene-1-carboxylate + CO2 [RHEA:25593]
  Cofactors: Mg(2+), Mn(2+), thiamine diphosphate
  Function: Catalyzes the thiamine diphosphate-dependent decarboxylation of 2-oxoglutarate and the subsequent addition of the resulting succinic semialdehyde-thiamine pyrophosphate anion to isochorismate to yield 2-succinyl-5-enolpyruvyl-6-hydroxy-3-cyclohexene-1-carboxylate (SEPHCHC).
  Evidence for the pathway: by sequence model

Pathway: phylloquinone biosynthesis (cofactor biosynthesis) in Prochlorococcus marinus (strain MIT 9301).
